EC 3.4.21.27: coagulation factor XIa (BRENDA) (part 5 of 7)
Reaction: Selective cleavage of Arg-/-Ala and Arg-/-Val bonds in factor IX to form factor IXa

kcat:
- 0.083 s-1 for factor IX 10-mer (at pH 7.4 and 37°C); Homo sapiens [Ge 2018]
- 0.2 s-1 for factor IX (in 50 mM Tris-HCl, 150 mM NaCl, 5 mM CaCl2, 0.5% (w/v) bovine serum albumin, pH 7.3, at 37°C); Homo sapiens [Su 2011]
- 0.2 s-1 for factor IX (kcat less than 0.2 s-1, in 50 mM Tris-HCl, 150 mM NaCl, 5 mM CaCl2, 0.5% (w/v) bovine serum albumin, pH 7.3, at 37°C); Homo sapiens [Su 2011]
- 0.2 s-1 for factor IX (kcat less than 0.2 s-1, mutant enzyme E98A, in 50 mM Tris-HCl, 150 mM NaCl, 5 mM CaCl2, 0.5% (w/v) bovine serum albumin, pH 7.3, at 37°C); Homo sapiens [Su 2011]
- 0.2 s-1 for factor IX (kcat less than 0.2 s-1, mutant enzyme E98D, in 50 mM Tris-HCl, 150 mM NaCl, 5 mM CaCl2, 0.5% (w/v) bovine serum albumin, pH 7.3, at 37°C); Homo sapiens [Su 2011]
- 0.2 s-1 for factor IX (kcat less than 0.2 s-1, mutant enzyme E98V, in 50 mM Tris-HCl, 150 mM NaCl, 5 mM CaCl2, 0.5% (w/v) bovine serum albumin, pH 7.3, at 37°C); Homo sapiens [Su 2011]
- 0.2 s-1 for factor IX (kcat less than 0.2 s-1, mutant enzyme Y143A, in 50 mM Tris-HCl, 150 mM NaCl, 5 mM CaCl2, 0.5% (w/v) bovine serum albumin, pH 7.3, at 37°C); Homo sapiens [Su 2011]
- 0.2 s-1 for factor IX (mutant enzyme I151A, in 50 mM Tris-HCl, 150 mM NaCl, 5 mM CaCl2, 0.5% (w/v) bovine serum albumin, pH 7.3, at 37°C); Homo sapiens [Su 2011]
- 0.49 s-1 for factor fIX (fXIa); Homo sapiens [Ogawa 2005]
- 0.66 s-1 for factor IX (at 22°C); Homo sapiens [Pedicord 2004]
- 0.73 s-1 for factor IX (wild type enzyme, in 50 mM Tris-HCl, 150 mM NaCl, 5 mM CaCl2, 0.5% (w/v) bovine serum albumin, pH 7.3, at 37°C); Homo sapiens [Su 2011]
- 0.91 s-1 for prochemerin chem163S (at pH 7.4 and 37°C); Homo sapiens [Ge 2018]
- 110.2 s-1 for D-Ile-Pro-Arg-4-nitroanilide (recombinant wild-type enzyme, pH 7.5, 37°C); Homo sapiens [Schmidt 2008]
- 115 s-1 for L-pyroglutamyl-L-prolyl-L-argininyl-p-nitroanilide (fXIa-catalytic domain-K170A/R171A/R173A mutant); Homo sapiens [Yang 2009]
- 115 s-1 for L-pyroglutamyl-L-prolyl-L-argininyl-p-nitroanilide (fXIa-catalytic domain-R171A mutant); Homo sapiens [Yang 2009]
- 116 s-1 for L-pyroglutamyl-L-prolyl-L-argininyl-p-nitroanilide (fXIa-catalytic domain-K179A mutant); Homo sapiens [Yang 2009]
- 117 s-1 for L-pyroglutamyl-L-prolyl-L-argininyl-p-nitroanilide (fXIa-catalytic domain-K175A mutant); Homo sapiens [Yang 2009]
- 117 s-1 for L-pyroglutamyl-L-prolyl-L-argininyl-p-nitroanilide (fXIa-catalytic domain-R173A mutant); Homo sapiens [Yang 2009]
- 117 s-1 for L-pyroglutamyl-L-prolyl-L-arginyl-p-nitroanilide (fXIa); Homo sapiens [Ogawa 2005]
- 119 s-1 for L-pyroglutamyl-L-prolyl-L-argininyl-p-nitroanilide (fXIa-catalytic domain-wild type); Homo sapiens [Yang 2009]
- 14 s-1 for L-pyroGlu-L-Pro-L-Arg-4-nitroanilide (mutant enzyme K192R, in 50 mM Tris-HCl, 150 mM NaCl, 5 mM CaCl2, 0.5% (w/v) bovine serum albumin, pH 7.3, at 37°C); Homo sapiens [Su 2011]
- 145 s-1 for pyroGlu-Pro-Arg-4-nitroanilide (recombinant wild-type enzyme, pH 7.5, 37°C); Homo sapiens [Schmidt 2008]
- 148 s-1 for L-pyroglutamyl-L-prolyl-L-argininyl-p-nitroanilide (fXIa-R37Q mutant); Homo sapiens [Yang 2009]
- 148 s-1 for L-pyroglutamyl-L-prolyl-L-argininyl-p-nitroanilide (fXIa-wild type); Homo sapiens [Yang 2009]
- 201 s-1 for L-pyroGlu-L-Pro-L-Arg-4-nitroanilide (wild type enzyme, in 50 mM Tris-HCl, 150 mM NaCl, 5 mM CaCl2, 0.5% (w/v) bovine serum albumin, pH 7.3, at 37°C); Homo sapiens [Su 2011]
- 21 s-1 for L-pyroGlu-L-Pro-L-Arg-4-nitroanilide (mutant enzyme E98V, in 50 mM Tris-HCl, 150 mM NaCl, 5 mM CaCl2, 0.5% (w/v) bovine serum albumin, pH 7.3, at 37°C); Homo sapiens [Su 2011]
- 250 s-1 for L-pyroglutamyl-L-Pro-L-Arg-4-nitroanilide (FXIa/PKA4); Homo sapiens [Gailani 2001]
- 29 s-1 for L-pyroGlu-L-Pro-L-Arg-4-nitroanilide (mutant enzyme Y5901A, in 50 mM Tris-HCl, 150 mM NaCl, 5 mM CaCl2, 0.5% (w/v) bovine serum albumin, pH 7.3, at 37°C); Homo sapiens [Su 2011]
- 3.4 s-1 for factor IX (FXIa/PKA4, 37°C); Homo sapiens [Gailani 2001]
- 30 s-1 for L-pyroGlu-L-Pro-L-Arg-4-nitroanilide (mutant enzyme K192Q, in 50 mM Tris-HCl, 150 mM NaCl, 5 mM CaCl2, 0.5% (w/v) bovine serum albumin, pH 7.3, at 37°C); Homo sapiens [Su 2011]
- 310 s-1 for L-pyroglutamyl-L-Pro-L-Arg-4-nitroanilide (factor FXIa); Homo sapiens [Gailani 2001]
- 350 s-1 for pyroGlu-Pro-Arg-p-nitroanilide; Homo sapiens [Van der Graaf 1983]
- 42 s-1 for L-pyroGlu-L-Pro-L-Arg-4-nitroanilide (mutant enzyme Y5901V, in 50 mM Tris-HCl, 150 mM NaCl, 5 mM CaCl2, 0.5% (w/v) bovine serum albumin, pH 7.3, at 37°C); Homo sapiens [Su 2011]
- 430 s-1 for L-pyroglutamyl-L-Pro-L-Arg-4-nitroanilide (FXIa/PKA4-Gly326); Homo sapiens [Gailani 2001]
- 5.7 s-1 for factor IX (FXIa/PKA4-Gly326, 37°C); Homo sapiens [Gailani 2001]
- 5.8 s-1 for factor IX (factor FXIa, 37°C); Homo sapiens [Gailani 2001]
- 5.8 s-1 for L-pyroGlu-L-Pro-L-Arg-4-nitroanilide (mutant enzyme E98D, in 50 mM Tris-HCl, 150 mM NaCl, 5 mM CaCl2, 0.5% (w/v) bovine serum albumin, pH 7.3, at 37°C); Homo sapiens [Su 2011]
- 58 s-1 for L-pyroGlu-L-Pro-L-Arg-4-nitroanilide (mutant enzyme I151A, in 50 mM Tris-HCl, 150 mM NaCl, 5 mM CaCl2, 0.5% (w/v) bovine serum albumin, pH 7.3, at 37°C); Homo sapiens [Su 2011]
- 67 s-1 for L-pyroglutamyl-L-prolyl-L-arginyl-p-nitroanilide (fXIaCD); Homo sapiens [Ogawa 2005]
- 7 s-1 for L-pyroGlu-L-Pro-L-Arg-4-nitroanilide (mutant enzyme Y143A, in 50 mM Tris-HCl, 150 mM NaCl, 5 mM CaCl2, 0.5% (w/v) bovine serum albumin, pH 7.3, at 37°C); Homo sapiens [Su 2011]
- 8 s-1 for Factor XI (pH 7.3, 37°C); Homo sapiens [Baglia 2000]
- 8 s-1 for L-pyroGlu-L-Pro-L-Arg-4-nitroanilide (mutant enzyme R3704A, in 50 mM Tris-HCl, 150 mM NaCl, 5 mM CaCl2, 0.5% (w/v) bovine serum albumin, pH 7.3, at 37°C); Homo sapiens [Su 2011]
- 86 s-1 for L-pyroGlu-L-Pro-L-Arg-4-nitroanilide (mutant enzyme K192E, in 50 mM Tris-HCl, 150 mM NaCl, 5 mM CaCl2, 0.5% (w/v) bovine serum albumin, pH 7.3, at 37°C); Homo sapiens [Su 2011]
- 95 s-1 for L-pyroGlu-L-Pro-L-Arg-4-nitroanilide (mutant enzyme E98A, in 50 mM Tris-HCl, 150 mM NaCl, 5 mM CaCl2, 0.5% (w/v) bovine serum albumin, pH 7.3, at 37°C); Homo sapiens [Su 2011]
- 95 s-1 for L-pyroGlu-L-Pro-L-Arg-4-nitroanilide (mutant enzyme K192A, in 50 mM Tris-HCl, 150 mM NaCl, 5 mM CaCl2, 0.5% (w/v) bovine serum albumin, pH 7.3, at 37°C); Homo sapiens [Su 2011]
- 98 s-1 for L-pyroglutamyl-L-prolyl-L-argininyl-p-nitroanilide (fXIa-catalytic domain-K170A mutant); Homo sapiens [Yang 2009]

kcat/KM:
- 17 mM-1 s-1 for factor IX 10-mer (at pH 7.4 and 37°C); Homo sapiens [Ge 2018]
- 530000 mM-1 s-1 for prochemerin chem163S (at pH 7.4 and 37°C); Homo sapiens [Ge 2018]

Specific activity:
- 2.83 µmol/min/mg; Homo sapiens [Kalwant 1991]

Function:
- malfunction (FXI deficiency is a rare inherited coagulation disorder characterized by infrequent spontaneous bleeding, but increased risk of hemorrhagic complications especially after trauma or surgery); Homo sapiens [Franchini 2009]
- malfunction (FXI deficient humans suffer from mild hemorrhage (hemophilia C), which is characterized by trauma or soft tissue-related hemorrhage, primarily involving tissues with high fibrinolytic activity. Bleeding severity in FXI deficiency is not associated with FXI plasma levels. Addition of murine FXI to human FXI deficient plasma rescues the prolonged activated partial thromboplastin time, but with a slightly reduced activity compared with the human protein); Homo sapiens [Renne 2009]
- malfunction (FXI-null mice are healthy, and their reproduction follows the expected mendelian ratios without impaired fecundity. FXI-null mice are protected against oxidative iron chloride-induced carotid artery thrombosis and infusion of human FXI reverses this protection. Thrombus formation in FXI-null mice is also reduced in response to laser injury of arterioles in the cremaster muscle. FXI deletion is also effective in preserving carotid artery blood flow in response to compression injury); Mus musculus [Schumacher 2010]
- malfunction (a deficiency in FXI (hemophilia C) results in a more benign bleeding phenotype compared with a deficiency in either FVIII (hemophilia A) or FIX (hemophilia B). Most hemophilia C cases involve Ashkenazi Jews and result from either of 2 mutations in the FXI gene (E117X and F283L). Greater than 180 mutations are present but in lesser frequency. FXI deficiency also arises from acquired inhibitors that neutralize its activity, these patients may not respond well to FXI replacement therapy. Bleeding in those with hemophilia C is rarely spontaneous, it tends to occur in response to surgery or trauma, and especially in tissue prone to fibrinolysis (the urinary track or oral cavity). Prolonged activated partial thromboplastin time due to FXI deficiency); Homo sapiens [Schumacher 2010]
- malfunction (activated partial thromboplastin time is abnormal in all cases with severe or moderate FXI deficiency. FXI deficiency is not an absolute contraindication to neuraxial anesthesia); Homo sapiens [Singh 2009]
- malfunction (addition of murine FXI to human FXI deficient plasma rescues the prolonged activated partial thromboplastin time, but with a slightly reduced activity compared with the human protein. FXI-/- mice are healthy, fertile, and phenotypically indistinguishable from wild-type animals. Mating between heterozygous FXI+/- mice follows the expected Mendelian ratio arguing against an association of FXI deficiency and increased risk of abortion. Plasma from FXI null mice show a severely prolonged activated partial thromboplastin time compared with wild-type animals. Bleeding times in adult FXI-/- mice are indistinguishable from wild-type animals, suggesting that FXI does not significantly contribute to fibrin formation. Formation of thrombi is severely defective in FXI-/- mice. Both fibrin deposition and platelet accumulation are reduced in FXI null mice compared with wild-type. FXI deficiency increases survival and reduces leukocyte infiltration and coagulopathy); Mus musculus [Renne 2009]
- malfunction (congenital FXI deficiency is associated with a variable, mild to moderate bleeding disorder. Severe deficiency is prevalent in people of Jewish ancestry. The severe mutation Glu117Stop encodes a truncated protein, and homozygotes lack plasma FXI antigen. The more subtle missense mutation Phe283Leu causes a defect in FXI dimer formation. Most cases of FXI deficiency are associated with low plasma levels of FXI protein. Deficiency or inhibition of FXI interferes with platelet accumulation in growing thrombi. A4 domain mutations associated with FXI deficiency interfere with dimerization. FXI-deficient plasma exhibits a prolonged activated partial thromboplastin clotting time); Homo sapiens [Emsley 2010]
- malfunction (enzyme deficiency results in bleeding diathesis referred to as hemophilia C); Homo sapiens [Faid 2014]
- malfunction (factor XI deficiency can lead to delayed clot formation and decreased thrombin generation); Homo sapiens [Ataullakhanov 2013]
- malfunction (mice lacking FIX, FXI, or FXII on a background of low tissue factor expression have a severe bleeding disorder but are viable. Superimposing FIX or FXI deficiency on the low tissue factor background results in death in utero from bleeding); Mus musculus [Emsley 2010]
- malfunction (patients who have a very severe FXI deficiency are prone to development of inhibitor antibodies. During major surgeries, a single low dose of recombinant activated factor VII and tranexamic acid secure normal haemostasis in patients with severe FXI deficiency who can not receive blood products); Homo sapiens [Livnat 2009]
- malfunction (probably due to inbreeding, presence of FXI deficiency); Canis lupus familiaris, Felis catus [Renne 2009]
- physiological function (78% homology to human FXI at the protein level. FXI is critical for fibrin formation in vivo. FXI may have additional functions in regulation of inflammation or tissue repair distinct from its role in coagulation); Mus musculus [Renne 2009]
- physiological function (FXI is a biomarker with increased levels reported as a risk factor for venous thromboembolism and myocardial ischemia or stroke); Homo sapiens [Schumacher 2010]
- physiological function (FXI is the zymogen of a blood coagulation protease, factor XIa (activated factor IX), that contributes to hemostasis through activation of factor IX. Almost all FXI circulate in a complex with kininogen); Homo sapiens [Emsley 2010]
- physiological function (FXI is the zymogen of a plasma protease that contributes to fibrin formation and stability by activating factor IX. Circulates in plasma in complex with high molecular weight kininogen); Homo sapiens [Gailani 2009]
- physiological function (activated factor XI increases the procoagulant activity of the extrinsic pathway by inactivating tissue factor pathway inhibitor); Homo sapiens [Puy 2015]
- physiological function (activated factor XI inhibits chemotaxis of polymorphonuclear leukocytes. Coagulation factor XI participates in the intrinsic coagulation pathway upon its activation, contributing to hemostasis and thrombosis. Factor XIa attenuates N-formylmethionyl-leucyl-phenylalanine-induced Ca2+mobilization); Homo sapiens [Itakura 2011]
- physiological function (coagulation factor XI induces Ca2+ response and accelerates cell migration in vascular smooth muscle cells via proteinase-activated receptor 1); Rattus norvegicus [Liu 2019]
- physiological function (factor XI is important in the tissue factor-independent propagation phase of clot formation, not in the initiation process); Homo sapiens [Ataullakhanov 2013]
- physiological function (factor XIa plays its major role in promoting late thrombin formation (i.e. the thrombin required for thrombin activatable fibrinolysis inhibitor-mediated inhibition of fibrinolysis)); Homo sapiens [Carrieri 2011]
- physiological function (involvment of FXI in thrombosis, role for activated factor FXI in tissue infammation); Mus musculus [Schumacher 2010]
- physiological function (low concentrations of tissue factor and exogenous factor XIa, each too low to elicit a burst in thrombin production alone, act synergistically when in combination to cause substantial thrombin production); Homo sapiens [Leiderman 2016]
- physiological function (presence of a single precursor of FXI and plasma kallikrein, appearance of FXI among early tetrapods); Ornithorhynchus anatinus [Renne 2009]
- physiological function (the enzyme is involved in the coagulation cascade); Homo sapiens [Faid 2014]
- physiological function (the enzyme plays a pivotal role in regulation of chemerin bioactivity in plasma); Homo sapiens [Meijers 2018]
- physiological function (the opossum genome has two distinct genes for both FXI and plasma kallikrein, indicating that the gene duplication event leading to separate factors occurred early in mammalian evolution); Didelphis sp. [Renne 2009]

Expression:
- down-regulated (antisense oligonucleotide produces near-complete inhibition of hepatic FXI mRNA); Mus musculus [Schumacher 2010]
- up-regulated (is predominantly, if not exclusively, expressed in the liver); Mus musculus [Renne 2009]

Localisation:
- cytoplasm; Bos taurus [Koide 1976]
- extracellular; Homo sapiens [Rezaie 2006, Miller 2007, Sinha 2007, Smith 2008, Lin 2006, Leiderman 2016]
- extracellular (the enzyme is secreted); Homo sapiens [Mitchell 2007]

Source tissue:
- hemophilia C (deficiency in FXI) is present in both sexes; Homo sapiens [Schumacher 2010]
- the enzyme binds to platelets, a conformational transition accompanies conversion of factor XI to factor XIa that conceals the Apple 3 domain zymogen factor XI platelet binding site and exposes the factor XIa platelet binding site within the catalytic domain possibly comprising residues Cys527-Cys542, overview; Homo sapiens [Miller 2007]
- A7r5 cell; Rattus norvegicus [Liu 2019]
- blood; Homo sapiens [Sinha 1985, Meijers 1988, Van der Graaf 1983, Emsley 2010, Carrieri 2011, Puy 2015]
- blood plasma; Homo sapiens, Mus musculus [Peek 2002, Ogawa 2005, Shi 2005, Buchanan 2008, Butenas 2008, Emsley 2010, Gailani 2009, Renne 2009, Maas 2010, Livnat 2009, Cheng 2010, Su 2011, Whelihan 2010, Meijers 2018]
- blood plasma (from patients with aortic stenosis); Homo sapiens [Luszczak 2011]
- blood platelet; Homo sapiens [Kravtsov 2009, Meijers 2018]
- blood vessel; Homo sapiens [Leiderman 2016]
- brain; Homo sapiens [Kalwant 1991]
- commercial preparation; Homo sapiens [Smith 2008]
- commercial preparation (from plasma); Homo sapiens [Miller 2007]
- commercial preparation from plasma; Homo sapiens [Sinha 2007]
- kidney; Homo sapiens [Renne 2009]
- leukocyte; Homo sapiens [Itakura 2011]
- liver; Mus musculus, Homo sapiens [Schumacher 2010, Renne 2009]
- pancreas; Homo sapiens [Renne 2009]
- plasma; Homo sapiens [Rezaie 2006, Miller 2007, Sinha 2007, Smith 2008, Lin 2006, Mitchell 2007, Yang 2009]
- umbilical vein endothelial cell line; Homo sapiens [Baird 2002]
- vascular smooth muscle cell; Rattus norvegicus [Liu 2019]

Post-translational modification:
- glycoprotein (the enzyme bears five N-glycosylation consensus sites per monomer); Homo sapiens [Faid 2014]
- proteolytic modification (factor XI is activated to factor XIIa at 37°C, a conformational transition accompanies conversion of factor XI to factor XIa that conceals the Apple 3 domain zymogen factor XI platelet binding site and exposes the factor XIa platelet binding site within the catalytic domain possibly comprising residues Cys527-Cys542); Homo sapiens [Miller 2007]
- proteolytic modification (factor XI is activated to factor XIa by site-specific cleavage of zymogen factor XI by thrombin, factor XIIa, or autoactivation); Homo sapiens [Lin 2006]
- proteolytic modification (the enzyme shows activation by autolysis involving residues of the autolysis loops, overview); Homo sapiens [Rezaie 2006]
- proteolytic modification (the zymogen FXI is activated by proteolytic cleavage to FXIa); Homo sapiens [Mitchell 2007]
- proteolytic modification FXI activation proceeds through an intermediate with one activated subunit, limited digestion by incubating with FXIIa or thrombin; Homo sapiens [Smith 2008]
- proteolytic modification the zymogen is activated by proteolytic cleavage; Homo sapiens [Sinha 2007]
- side-chain modification (glycoprotein, 11% carbohydrate); Bos taurus [Koide 1976]

Variants:
- FXI with substitutions for Cys321 still form stable dimers. The Cys321-Cys321 interchain bond forms poorly in FXI with a single alanine substitution of Leu284, Ile290, or Tyr329; Homo sapiens [Emsley 2010]
- FXIa/PKA4 is made by replacing the FXI A4 domain with the A4 domain from prekallikrein. A dimeric version of FXI/PKA4 (FXI/PKA4-Gly326) is prepared as a control. Activated FXIa/PKA4 and FXIa/PKA4-Gly326 activate factor IX with kinetic parameters similar to that of FXIa. FXI/PKA4 and FXIa/PKA4-Gly326 have coagulant activity similar to FXI. FXIa/PKA4, FXIa/PKA4-Gly326 and FXIa have similar affinities for activated platelets. The dimeric proteins FXI and FXI/PKA4-Gly326 promote coagulation similarly, however, monomeric FXIa/PKA4 has greatly reduced activity. The activated monomeric FXIa/PKA4 activates factor IX poorly in the presence of activated platelets; Homo sapiens [Gailani 2001]
- chimeric recombinant enzyme mutants rFXI-PKA3 and rFXIa-PKA3, with fusion of FXI to the Apple 3 domain of prekallikrein, show unaffected platelet binding compared to the wild-type enzyme, overview; Homo sapiens [Miller 2007]
- factor XI deficiency caused by compound heterozygous F11 gene mutation; Homo sapiens [Wang 2009]
- mutations in the fXIa 170 helix are introduced into a modified human fXI cDNA (fXI-Ser-362,482), which contains serine substitutions for Cys-362 and Cys-482; Homo sapiens [Yang 2009]
- two different mutations, c.1546 G>A (Val498Met) and c.1560dupG (Tyr503ValfsX32) in the F11 gene; Homo sapiens [Kwon 2008]
- C147S (inactive); Homo sapiens [Zucker 2016]
- C321S (the mutant shows wild type activity); Homo sapiens [Zucker 2016]
- C362S/C482S (site-directed mutagenesis, the mutant shows increased platelet binding compared to the wild-type enzyme); Homo sapiens [Miller 2007]
- C362S/C482S site-directed mutagenesis; Homo sapiens [Smith 2008]
- C398Y (exhibits a dominant negative effect when coexpressed with wild-type FXI and is associated with FXI deficiency that may be inherited in a dominant manner); Homo sapiens [Emsley 2010]
- C482S (the mutant shows 1.45fold enhanced activity as compared with the wild type enzyme); Homo sapiens [Zucker 2016]
- C500S (inactive); Homo sapiens [Fradera 2012]
- construction of FXI with a single catalytic active site, construction of recombinant FXI with the A4 domain replaced by the A4 domain from plasma prekallikrein, i.e. FXI/PKA4, overview; Homo sapiens [Smith 2008]
- E98A (the mutant has normal Km and kcat values for L-pyroGlu-L-Pro-L-Arg-4-nitroanilide hydrolysis, the mutant has deficient kcat values for factor IX hydrolysis, and is inhibited by protease nexin 2 with normal value of Ki); Homo sapiens [Su 2011]
- E98D (the mutant has normal Km and decreased kcat values for L-pyroGlu-L-Pro-L-Arg-4-nitroanilide hydrolysis, the mutant has deficient kcat values for factor IX hydrolysis); Homo sapiens [Su 2011]
- E98V (the mutant has increased Km and decreased kcat values for L-pyroGlu-L-Pro-L-Arg-4-nitroanilide hydrolysis, the mutant has deficient kcat values for factor IX hydrolysis); Homo sapiens [Su 2011]
- FXI/G326C (mutant of FXI with Gly326 residue mutated to Cys326); Homo sapiens [Sinha 2005]
- G104R (this mutation in the PK A2 domain associated with CRM+ PK deficiency causes decreased kininogen binding); Homo sapiens [Emsley 2010]
- G155E (is a rare example of a mutation causing CRM+ FXI deficieny); Homo sapiens [Emsley 2010]
- G193A (site-directed mutagenesis, the mutant shows reduced catalytic activity and impaired binding of inhibitors 4-aminobenzamidine and diisopropylfluorophosphate, respectively, indicating distortion of, or altered accessibility to, the S1 and oxyanion-binding sites); Homo sapiens [Schmidt 2008]
- G193D (site-directed mutagenesis, the mutant shows reduced catalytic activity and binding of inhibitors 4-aminobenzamidine and diisopropylfluorophosphate impaired 1.6-36fold, respectively, indicating distortion of, or altered accessibility to, the S1 and oxyanion-binding sites); Homo sapiens [Schmidt 2008]
- G193E (site-directed mutagenesis, the mutant shows reduced catalytic activity and impaired binding of inhibitors 4-aminobenzamidine and diisopropylfluorophosphate, respectively, indicating distortion of, or altered accessibility to, the S1 and oxyanion-binding sites); Homo sapiens [Schmidt 2008]
- G193K (site-directed mutagenesis, the mutant shows reduced catalytic activity and binding of inhibitors 4-aminobenzamidine and diisopropylfluorophosphate impaired 35-478fold, respectively, indicating distortion of, or altered accessibility to, the S1 and oxyanion-binding sites); Homo sapiens [Schmidt 2008]
- G193R (site-directed mutagenesis, the mutant shows reduced catalytic activity and impaired binding of inhibitors 4-aminobenzamidine and diisopropylfluorophosphate, respectively, indicating distortion of, or altered accessibility to, the S1 and oxyanion-binding sites); Homo sapiens [Schmidt 2008]
- G193V (site-directed mutagenesis, the mutant shows reduced catalytic activity and impaired binding of inhibitors 4-aminobenzamidine and diisopropylfluorophosphate, respectively, indicating distortion of, or altered accessibility to, the S1 and oxyanion-binding sites); Homo sapiens [Schmidt 2008]
- G400V (exhibits a dominant negative effect when coexpressed with wild-type FXI and is associated with FXI deficiency that may be inherited in a dominant manner); Homo sapiens [Emsley 2010]
- I151A (the mutant has normal Km and impaired kcat values for L-pyroGlu-L-Pro-L-Arg-4-nitroanilide hydrolysis, the mutant has deficient kcat values for factor IX hydrolysis, and is inhibited by protease nexin 2 with normal value of Ki); Homo sapiens [Su 2011]
- K145A (site-directed mutagenesis of an autolysis loop residue, the mutant shows altered sensitivity to inhibition by serpins compared to the wild-type enzyme); Homo sapiens [Rezaie 2006]
- K148A (site-directed mutagenesis of an autolysis loop residue, the mutant shows altered sensitivity to inhibition by serpins compared to the wild-type enzyme); Homo sapiens [Rezaie 2006]
- K149A (site-directed mutagenesis of an autolysis loop residue, the mutant shows altered sensitivity to inhibition by serpins compared to the wild-type enzyme); Homo sapiens [Rezaie 2006]
- K170A (replaced the basic residues of the fXIa 170 loop (Lys-170, Arg-171, Arg-173, Lys-175, and Lys-179, chymotrypsin numbering) with Ala, using an expression system that allows separation of the fXIa catalytic domain from noncatalytic domains); Homo sapiens [Yang 2009]
- K170A/R171A/R173A (catalytic domain with residues 170, 171, and 173 changed to alanine is designated CD-KRR/A); Homo sapiens [Yang 2009]
- K175A (replaced the basic residues of the fXIa 170 loop (Lys-170, Arg-171, Arg-173, Lys-175, and Lys-179, chymotrypsin numbering) with Ala, using an expression system that allows separation of the fXIa catalytic domain from noncatalytic domains); Homo sapiens [Yang 2009]
- K179A (replaced the basic residues of the fXIa 170 loop (Lys-170, Arg-171, Arg-173, Lys-175, and Lys-179, chymotrypsin numbering) with Ala, using an expression system that allows separation of the fXIa catalytic domain from noncatalytic domains); Homo sapiens [Yang 2009]
- K192A (the mutant has normal Km value for L-pyroGlu-L-Pro-L-Arg-4-nitroanilide hydrolysis, the mutant has deficient kcat values for factor IX hydrolysis, and is inhibited by protease nexin 2 with increased value of Ki); Homo sapiens [Su 2011]
- K192E (the mutant has increased Km and decreased kcat values for L-pyroGlu-L-Pro-L-Arg-4-nitroanilide hydrolysis, the mutant has deficient kcat values for factor IX hydrolysis and is not inhibited by protease nexin 2); Homo sapiens [Su 2011]
- K192Q (the mutant has increased Km and decreased kcat values for L-pyroGlu-L-Pro-L-Arg-4-nitroanilide hydrolysis, the mutant has deficient kcat values for factor IX hydrolysis); Homo sapiens [Su 2011]
- K192R (the mutant has decreased Km and kcat values for L-pyroGlu-L-Pro-L-Arg-4-nitroanilide hydrolysis, the mutant has deficient kcat values for factor IX hydrolysis and is not inhibited by protease nexin 2); Homo sapiens [Su 2011]
- M102T (site-directed mutagenesis,missense mutation identified from large scale screening, the mutant enzyme is not secreted from the transfected cell resulting in a cross-reactive material negative phenotype); Homo sapiens [Mitchell 2007]
- M18I (site-directed mutagenesis, missense mutation identified from large scale screening, the mutant enzyme is not secreted from the transfected cell resulting in a cross-reactive material negative phenotype); Homo sapiens [Mitchell 2007]

References:
[Sinha 1985] Sinha, D.; Koshy, A.; Seaman, F.S.; Walsh, P.N. Functional characterization of human blood coagulation factor XIa using hybridoma antibodies (1985), J. Biol. Chem., 260, 10714-10719.
[Meijers 1988] Meijers, J.C.M.; Vlooswijk, R.A.A.; Bouma, B.N. Inhibition of human blood coagulation factor XIa by C-1 inhibitor (1988), Biochemistry, 27, 959-963.
[Van der Graaf 1983] Van der Graaf, F.; Greengard, J.S.; Bouma, B.N.; Kerbiriou, D.M.; Griffin, J.H. Isolation and functional characterization of the active light chain of activated human blood coagulation factor XI (1983), J. Biol. Chem., 258, 9669-9675.
[Koide 1976] Koide, T.; Kato, H.; Davie, E.W. Bovine factor XI (plasma thromboplastin antecedent) (1976), Methods Enzymol., 45, 65-73.
[Kalwant 1991] Kalwant, S.; Porter, A.G. Purification and characterization of human brain prolyl endopeptidase (1991), Biochem. J., 276, 237-244.
[Gailani 2001] Gailani, D.; Ho, D.; Sun, M.F.; Cheng, Q.; Walsh, P.N. Model for a factor IX activation complex on blood platelets: dimeric conformation of factor XIa is essential (2001), Blood, 97, 3117-3122.
[Baglia 2000] Baglia, F.A.; Walsh, P.N. Thrombin-mediated feedback activation of factor XI on the activated platelet surface is preferred over contact activation by factor XIIa or factor XIa (2000), J. Biol. Chem., 275, 20514-20519.
[Baird 2002] Baird, T.R.; Walsh, P.N. The interaction of factor XIa with activated platelets but not endothelial cells promotes the activation of factor IX in the consolidation phase of blood coagulation (2002), J. Biol. Chem., 277, 38462-38467.
[Peek 2002] Peek, M.; Moran, P.; Mendoza, N.; Wickramasinghe, D.; Kirchhofer, D. Unusual proteolytic activation of pro-hepatocyte growth factor by plasma kallikrein and coagulation factor XIa (2002), J. Biol. Chem., 277, 47804-47809.
[Pedicord 2004] Pedicord, D.L.; Seiffert, D.; Blat, Y. Substrate-dependent modulation of the mechanism of factor XIa inhibition (2004), Biochemistry, 43, 11883-11888.
[Sinha 2005] Sinha, D.; Marcinkiewicz, M.; Lear, J.D.; Walsh, P.N. Factor XIa dimer in the activation of factor IX (2005), Biochemistry, 44, 10416-10422.
[Ogawa 2005] Ogawa, T.; Verhamme, I.M.; Sun, M.F.; Bock, P.E.; Gailani, D. Exosite-mediated substrate recognition of factor IX by factor XIa. The factor XIa heavy chain is required for initial recognition of factor IX (2005), J. Biol. Chem., 280, 23523-23530.
[Shi 2005] Shi, T.; Giannakopoulos, B.; Iverson, G.M.; Cockerill, K.A.; Linnik, M.D.; Krilis, S.A. Domain V of beta2-glycoprotein I binds factor XI/XIa and is cleaved at Lys317-Thr318 (2005), J. Biol. Chem., 280, 907-912.
[Rezaie 2006] Rezaie, A.R.; Sun, M.F.; Gailani, D. Contributions of basic amino acids in the autolysis loop of factor XIa to serpin specificity (2006), Biochemistry, 45, 9427-9433.
[Miller 2007] Miller, T.N.; Sinha, D.; Baird, T.R.; Walsh, P.N. A catalytic domain exosite (Cys527-Cys542) in factor XIa mediates binding to a site on activated platelets (2007), Biochemistry, 46, 14450-14460.
[Sinha 2007] Sinha, D.; Marcinkiewicz, M.; Navaneetham, D.; Walsh, P.N. Macromolecular substrate-binding exosites on both the heavy and light chains of factor XIa mediate the formation of the Michaelis complex required for factor IX-activation (2007), Biochemistry, 46, 9830-9839.
[Schmidt 2008] Schmidt, A.E.; Sun, M.F.; Ogawa, T.; Bajaj, S.P.; Gailani, D. Functional role of residue 193 (chymotrypsin numbering) in serine proteases: influence of side chain length and beta-branching on the catalytic activity of blood coagulation factor XIa (2008), Biochemistry, 47, 1326-1335.
[Smith 2008] Smith, S.B.; Verhamme, I.M.; Sun, M.F.; Bock, P.E.; Gailani, D. Characterization of novel forms of coagulation factor XIa. Independence of factor XIa subunits in factor IX activation (2008), J. Biol. Chem., 283, 6696-6705.
[Lin 2006] Lin, J.; Deng, H.; Jin, L.; Pandey, P.; Quinn, J.; Cantin, S.; Rynkiewicz, M.J.; Gorga, J.C.; Bibbins, F.; Celatka, C.A.; Nagafuji, P.; Bannister, T.D.; Meyers, H.V.; Babine, R.E.; Hayward, N.J.; Weaver, D.; Benjamin, H.; Stassen, F.; Abdel-Meguid, S.S.; Strickler, J.E. Design, synthesis, and biological evaluation of peptidomimetic inhibitors of factor XIa as novel anticoagulants (2006), J. Med. Chem., 49, 7781-7791.
[Mitchell 2007] Mitchell, M.J.; Dai, L.; Clarke, J.B.; Bolton-Maggs, P.H.; Savidge, G.F.; Alhaq, A. Characterisation of five factor XI mutations (2007), Thromb. Haemost., 97, 884-889.
[Yang 2009] Yang, L.; Sun, M.F.; Gailani, D.; Rezaie, A.R. Characterization of a heparin-binding site on the catalytic domain of factor XIa: mechanism of heparin acceleration of factor XIa inhibition by the serpins antithrombin and C1-inhibitor (2009), Biochemistry, 48, 1517-1524.
[Kravtsov 2009] Kravtsov, D.V.; Matafonov, A.; Tucker, E.I.; Sun, M.F.; Walsh, P.N.; Gruber, A.; Gailani, D. Factor XI contributes to thrombin generation in the absence of factor XII (2009), Blood, 114, 452-458.
[Kwon 2008] Kwon, M.J.; Kim, H.J.; Bang, S.H.; Kim, S.H. Severe factor XI deficiency in a Korean woman with a novel missense mutation (Val498Met) and duplication G mutation in exon 13 of the F11 gene (2008), Blood Coagul. Fibrinolysis, 19, 679-683.
[Wang 2009] Wang, J.; Wang, X.; Dai, J.; Ding, Q.; Fu, Q.; Wang, H.; Shen, L.; Li, D. A case of factor XI deficiency caused by compound heterozygous F11 gene mutation (2009), Haemophilia, 15, 603-606.
[Buchanan 2008] Buchanan, M.S.; Carroll, A.R.; Wessling, D.; Jobling, M.; Avery, V.M.; Davis, R.A.; Feng, Y.; Xue, Y.; Oster, L.; Fex, T.; Deinum, J.; Hooper, J.N.; Quinn, R.J. Clavatadine A, a natural product with selective recognition and irreversible inhibition of factor XIa (2008), J. Med. Chem., 51, 3583-3587.
[Butenas 2008] Butenas, S.; Undas, A.; Gissel, M.T.; Szuldrzynski, K.; Zmudka, K.; Mann, K.G. Factor XIa and tissue factor activity in patients with coronary artery disease (2008), Thromb. Haemost., 99, 142-149.
[Singh 2009] Singh, A.; Harnett, M.J.; Connors, J.M.; Camann, W.R. Factor XI deficiency and obstetrical anesthesia (2009), Anesth. Analg., 108, 1882-1885.
[Franchini 2009] Franchini, M.; Manzato, F.; Salvagno, G.L.; Montagnana, M.; Lippi, G. The use of desmopressin in congenital factor XI deficiency: a systematic review (2009), Ann. Hematol., 88, 931-935.
[Schumacher 2010] Schumacher, W.A.; Luettgen, J.M.; Quan, M.L.; Seiffert, D.A. Inhibition of factor XIa as a new approach to anticoagulation (2010), Arterioscler. Thromb. Vasc. Biol., 30, 388-392.
[Emsley 2010] Emsley, J.; McEwan, P.A.; Gailani, D. Structure and function of factor XI (2010), Blood, 115, 2569-2577.
[Gailani 2009] Gailani, D.; Smith, S.B. Structural and functional features of factor XI (2009), J. Thromb. Haemost., 7 Suppl 1, 75-78.
[Renne 2009] Renne, T.; Oschatz, C.; Seifert, S.; Mueller, F.; Antovic, J.; Karlman, M.; Benz, P.M. Factor XI deficiency in animal models (2009), J. Thromb. Haemost., 7 Suppl 1, 79-83.
[Maas 2010] Maas, C.; Meijers, J.C.; Marquart, J.A.; Bakhtiari, K.; Weeterings, C.; de Groot, P.G.; Urbanus, R.T. Activated factor V is a cofactor for the activation of factor XI by thrombin in plasma (2010), Proc. Natl. Acad. Sci. USA, 107, 9083-9087.
[Livnat 2009] Livnat, T.; Tamarin, I.; Mor, Y.; Winckler, H.; Horowitz, Z.; Korianski, Y.; Bar-Zakay, B.; Seligsohn, U.; Salomon, O. Recombinant activated factor VII and tranexamic acid are haemostatically effective during major surgery in factor XI-deficient patients with inhibitor antibodies (2009), Thromb. Haemost., 102, 487-492.
[Luszczak 2011] Luszczak, J.; Undas, A.; Gissel, M.; Olszowska, M.; Butenas, S. Activated factor XI and tissue factor in aortic stenosis: links with thrombin generation (2011), Blood Coagul. Fibrinolysis, 22, 473-479.
[Cheng 2010] Cheng, Q.; Tucker, E.; Pine, M.; Sisler, I.; Matafonov, A.; Sun, M.; White-Adams, T.; Smith, S.; Hanson, S.; McCarty, O.; Renne, T.; Gruber, A.; Gailani, D. A role for factor XIIa-mediated factor XI activation in thrombus formation in vivo (2010), Blood, 116, 3981-3989.
[Su 2011] Su, Y.C.; Miller, T.N.; Navaneetham, D.; Schoonmaker, R.T.; Sinha, D.; Walsh, P.N. The role of factor XIa (FXIa) catalytic domain exosite residues in substrate catalysis and inhibition by the Kunitz protease inhibitor domain of protease nexin 2 (2011), J. Biol. Chem., 286, 31904-31914.
[Itakura 2011] Itakura, A.; Verbout, N.G.; Phillips, K.G.; Insall, R.H.; Gailani, D.; Tucker, E.I.; Gruber, A.; McCarty, O.J. Activated factor XI inhibits chemotaxis of polymorphonuclear leukocytes (2011), J. Leukoc. Biol., 90, 923-927.
[Whelihan 2010] Whelihan, M.F.; Orfeo, T.; Gissel, M.T.; Mann, K.G. Coagulation procofactor activation by factor XIa (2010), J. Thromb. Haemost., 8, 1532-1539.
[Carrieri 2011] Carrieri, C.; Galasso, R.; Semeraro, F.; Ammollo, C.; Semeraro, N.; Colucci, M. The role of thrombin activatable fibrinolysis inhibitor and factor XI in platelet-mediated fibrinolysis resistance: A thromboelastographic study in whole blood (2011), J. Thromb. Haemost., 9, 154-162.
[Fradera 2012] Fradera, X.; Kazemier, B.; Carswell, E.; Cooke, A.; Oubrie, A.; Hamilton, W.; Dempster, M.; Krapp, S.; Nagel, S.; Jestel, A. High-resolution crystal structures of factor XIa coagulation factor in complex with nonbasic high-affinity synthetic inhibitors (2012), Acta Crystallogr. Sect. F, 68, 404-408.
[Puy 2015] Puy, C.; Tucker, E.I.; Matafonov, A.; Cheng, Q.; Zientek, K.D.; Gailani, D.; Gruber, A.; McCarty, O.J. Activated factor XI increases the procoagulant activity of the extrinsic pathway by inactivating tissue factor pathway inhibitor (2015), Blood, 125, 1488-1496.
[Ataullakhanov 2013] Ataullakhanov, F.; Dashkevich, N.; Negrier, C.; Panteleev, M. Factor XI and traveling waves: The key to understanding coagulation in hemophilia? (2013), Expert Rev. Hematol., 6, 111-113.
[Faid 2014] Faid, V.; Denguir, N.; Chapuis, V.; Bihoreau, N.; Chevreux, G. Site-specific N-glycosylation analysis of human factor XI: Identification of a noncanonical NXC glycosite (2014), Proteomics, 14, 2460-2470.
[Liu 2019] Liu, W.; Hashimoto, T.; Yamashita, T.; Hirano, K. Coagulation factor XI induces Ca2+ response and accelerates cell migration in vascular smooth muscle cells via proteinase-activated receptor 1 (2019), Am. J. Physiol. Cell Physiol., 316, C377-C392 .
[Leiderman 2016] Leiderman, K.; Chang, W.C.; Ovanesov, M.; Fogelson, A.L. Synergy between tissue factor and exogenous factor XIa in initiating coagulation (2016), Arterioscler. Thromb. Vasc. Biol., 36, 2334-2345 .
[Meijers 2018] Meijers, J. Prochemerin processing by factor XIa (2018), Blood, 131, 275-276 .
[Ge 2018] Ge, X.; Yamaguchi, Y.; Zhao, L.; Bury, L.; Gresele, P.; Berube, C.; Leung, L.L.; Morser, J. Prochemerin cleavage by factor XIa links coagulation and inflammation (2018), Blood, 131, 353-364 .
[Zucker 2016] Zucker, M.; Seligsohn, U.; Yeheskel, A.; Mor-Cohen, R. An allosteric disulfide bond is involved in enhanced activation of factor XI by protein disulfide isomerase (2016), J. Thromb. Haemost., 14, 2202-2211 .